MetaCyc pathway class: L-citrulline Biosynthesis

ModelSEED biochemistry holds 14 reactions in this class.

Broader classes: Other Amino Acid Biosynthesis; Amino Acid Biosynthesis

Pathways whose reactions all fall in this class (7):
- L-arginine degradation VII (arginase 3 pathway) (1 reactions)
- L-citrulline biosynthesis (8 reactions)
- L-glutamine degradation I (1 reactions)
- nitric oxide biosynthesis II (mammals) (4 reactions)
- protein citrullination (1 reactions)
- superpathway of L-citrulline metabolism (13 reactions)
- urea cycle (5 reactions)